Curated chemical-gene interactions, Comparative Toxicogenomics Database
Organism: organism not stated

Interactions in context:
- AGT protein results in increased abundance of the compound (PMID 16489102)

Effects on cell and tissue processes:
- the compound results in increased vasoconstriction (PMID 7717189)

Compound: 8-epi-prostaglandin F2alpha (MeSH C075750)
